SLC25A6 (solute carrier family 25 (mitochondrial carrier; adenine nucleotide translocator), member 6)
Signalling relations curated in SPIKE. Organism: Homo sapiens.

- Interacts with: KARS1 (IP) [PMID 16169070]; FGFR3 (IP) [PMID 16169070]; NFKB1 (IP) [PMID 14743216]; CUTC (Y2H) [PMID 16169070, 17145710]; IKBKG (Y2H) [PMID 14743216, 17145710]; TNFRSF10C (Y2H) [PMID 17145710]; CHGB (IP) [PMID 16169070]; RACK1 (Y2H) [PMID 16169070, 17145710]; RNF216 (Y2H) [PMID 16169070]; CHD3 (Y2H) [PMID 17145710]; H2AX (IP) [PMID 20000738]; NDRG1 (Y2H) [PMID 17145710, 17220478]; VIM (IP) [PMID 16169070]; KRTAP4-12 (IP) [PMID 16189514, 16713569]; MAP3K1 (Y2H) [PMID 14743216, 17145710]; MAP3K3 (Y2H) [PMID 14743216, 17145710]; TRADD (Y2H) [PMID 14743216, 17145710]; DICER1 (Y2H) [PMID 16169070]; STRN4 (IP) [PMID 16169070]; RELA (Y2H) [PMID 14743216, 17145710]; PRSS23 (IP) [PMID 16169070]; TNFRSF1A (Y2H) [PMID 14743216, 17145710]; TNFRSF1B (Y2H) [PMID 14743216, 17145710]; PLSCR1 (IP) [PMID 16189514, 16713569]